Candidate Homo sapiens genes, from OCR of the figure and alias matching: NOX4, NQO1, NLRP3, TXNIP, TNF, SIRT3, SIRT1, MMP13

Caption: The therapeutic value of the anti-inflammatory, antioxidant, and anti-apoptotic effects of polydatin (PD) in different diseases. (A) Common sources of PD and structural differences with resveratrol. (B) Therapeutic mechanism of PD in multi-system diseases. Non-alcoholic fatty liver disease (NAFLD): PD activates microRNA 20a (miR20a), exerting anti-inflammatory and inhibitory effects on lipid deposition by regulating toll-like receptor-4 (TLR-4). Meanwhile, PD inhibits nicotinamide adenine dinucleotide phosphate hydrogen (NADPH) oxidase 4 (NOX4) enzyme to alleviate oxidative stress. Osteoarthritis (OA): PD alleviates OA-related inflammation by inhibiting the expression of nuclear factor kappa-B (NF-κB) and the production of matrix metalloproteinases-13 (MMP-13), and enhancing the expression of the nuclear factor erythroid 2-related factor 2 (Nrf2) pathway. Parkinson's disease: PD activates thioredoxin (TrX) to reduce oxidative stress, activates the glycogen synthase kinase-3β (GSK-3β) pathway, and inhibits neuroinflammation. Atherosclerotic cardiovascular disease (ASCVD): PD inhibits the inflammatory responses mediated by the nucleotide-binding oligomerization domain (NOD)-like receptor thermal protein domain associated protein 3 (NLRP3) inflammasome pathway, mitogen-activated protein kinase (MAPK) and NF-κB pathways, activates the silent information regulator 1 (SIRT1) antioxidant pathway, and at the same time, PD inhibits the expression of apoptosis-related proteins to combat the pathological changes of ASCVD. Acute kidney injury (AKI): PD inhibits the activation of NLRP3 inflammasome and mitochondrial oxidative stress and suppresses the expression of stimulator of interferon genes (STING) to alleviate kidney injury. This figure integrates the multi-target effects of PD, including common mechanisms such as anti-inflammation, anti-oxidation and anti-apoptosis. GST: glutathione S-transferase; HO-1: heme oxygenase-1; NQO1: nicotinamide adenine dinucleotide (phosphate) quinone oxidoreductase 1; ROS: reactive oxygen species; mtROS: mitochondrial reactive oxygen species; TXNIP: thioredoxin interacting protein; IL: interleukin; TNF-α: tumor necrosis factor-α; iNOS: inducible nitric oxide synthase; COX-2: cyclooxygenase-2; NO: nitric oxide; PGE2: prostaglandin E2; MDA: malondialdehyde; SOD: superoxide dismutase; PI3K: phosphatidylinositol-3 kinase; AKT: protein kinase B; AMPK: adenosine 5’-monophosphate-activated protein kinase; GPX4: glutathione peroxidase 4
Paper: Polydatin for treating spinal cord injury: Multiple mechanisms and challenges. Zhishuo Wang, et al. J Pharm Anal. 2026 Apr;16(4). PMC13098523, F1
Pathway figure: Therapeutic value of the anti-inflammatory, antioxidant, and anti-apoptotic effects of polydatin (PD) in different diseases
